Organism: Escherichia coli (strain K12)

Sub-pathway: L-tryptophan from chorismate
Step 1 of 5: Anthranilate synthase component 1, gene trpE (b1264), UniProt P00895, EC 4.1.3.27
  chorismate + L-glutamine = anthranilate + pyruvate + L-glutamate + H(+) [RHEA:21732] PMID:4886289
  Cofactors: Mg(2+)
  Regulation: Cooperatively feedback inhibited by tryptophan.
  Function: Part of a heterotetrameric complex that catalyzes the two-step biosynthesis of anthranilate, an intermediate in the biosynthesis of L-tryptophan. In the first step, the glutamine-binding beta subunit (TrpG) of anthranilate synthase (AS) provides the glutamine amidotransferase activity which generates ammonia as a substrate that, along with chorismate, is used in the second step, catalyzed by the large alpha subunit of AS (TrpE) to produce anthranilate. In the absence of TrpG, TrpE can synthesize anthranilate directly from chorismate and high concentrations of ammonia.
Step 1 of 5: Bifunctional protein TrpGD, gene trpGD (b1263), UniProt P00904, EC 4.1.3.27, 2.4.2.18
  chorismate + L-glutamine = anthranilate + pyruvate + L-glutamate + H(+) [RHEA:21732] PMID:4567790, PMID:5333199
  N-(5-phospho-beta-D-ribosyl)anthranilate + diphosphate = 5-phospho-alpha-D-ribose 1-diphosphate + anthranilate [RHEA:11768] PMID:2428387, PMID:4567790
  Regulation: Cooperatively feedback inhibited by tryptophan.
  Function: Part of a heterotetrameric complex that catalyzes the two-step biosynthesis of anthranilate, an intermediate in the biosynthesis of L-tryptophan. In the first step, the glutamine-binding beta subunit (TrpG) of anthranilate synthase (AS) provides the glutamine amidotransferase activity which generates ammonia as a substrate that, along with chorismate, is used in the second step, catalyzed by the large alpha subunit of AS (TrpE) to produce anthranilate. In the absence of TrpG, TrpE can synthesize anthranilate directly from chorismate and high concentrations of ammonia. In addition to synthesizing anthranilate, it also catalyzes the second step of the pathway, the transfer of the phosphoribosyl group of 5-phosphorylribose-1-pyrophosphate (PRPP) to anthranilate.
  Evidence for the pathway: curator inference (PMID:2428387, PMID:4567790, PMID:5333199)
Step 2 of 5: Bifunctional protein TrpGD, gene trpGD (b1263), UniProt P00904, EC 4.1.3.27, 2.4.2.18
  chorismate + L-glutamine = anthranilate + pyruvate + L-glutamate + H(+) [RHEA:21732] PMID:4567790, PMID:5333199
  N-(5-phospho-beta-D-ribosyl)anthranilate + diphosphate = 5-phospho-alpha-D-ribose 1-diphosphate + anthranilate [RHEA:11768] PMID:2428387, PMID:4567790
  Regulation: Cooperatively feedback inhibited by tryptophan.
  Evidence for the pathway: curator inference (PMID:2428387, PMID:4567790, PMID:5333199)
Step 3 of 5: Tryptophan biosynthesis protein TrpCF, gene trpC (b1262), UniProt P00909, EC 4.1.1.48, 5.3.1.24
  N-(5-phospho-beta-D-ribosyl)anthranilate = 1-(2-carboxyphenylamino)-1-deoxy-D-ribulose 5-phosphate [RHEA:21540]
  1-(2-carboxyphenylamino)-1-deoxy-D-ribulose 5-phosphate + H(+) = (1S,2R)-1-C-(indol-3-yl)glycerol 3-phosphate + CO2 + H2O [RHEA:23476]
Step 4 of 5: Tryptophan biosynthesis protein TrpCF, gene trpC (b1262), UniProt P00909, EC 4.1.1.48, 5.3.1.24
  N-(5-phospho-beta-D-ribosyl)anthranilate = 1-(2-carboxyphenylamino)-1-deoxy-D-ribulose 5-phosphate [RHEA:21540]
  1-(2-carboxyphenylamino)-1-deoxy-D-ribulose 5-phosphate + H(+) = (1S,2R)-1-C-(indol-3-yl)glycerol 3-phosphate + CO2 + H2O [RHEA:23476]
  Function: Bifunctional enzyme that catalyzes two sequential steps of tryptophan biosynthetic pathway. The first reaction is catalyzed by the isomerase, coded by the TrpF domain; the second reaction is catalyzed by the synthase, coded by the TrpC domain.
Step 5 of 5: Tryptophan synthase alpha chain, gene trpA (b1260), UniProt P0A877, EC 4.2.1.20
  (1S,2R)-1-C-(indol-3-yl)glycerol 3-phosphate + L-serine = D-glyceraldehyde 3-phosphate + L-tryptophan + H2O [RHEA:10532]
  Function: The alpha subunit is responsible for the aldol cleavage of indoleglycerol phosphate to indole and glyceraldehyde 3-phosphate.
  Evidence for the pathway: by sequence model
Step 5 of 5: Tryptophan synthase beta chain, gene trpB (b1261), UniProt P0A879, EC 4.2.1.20
  (1S,2R)-1-C-(indol-3-yl)glycerol 3-phosphate + L-serine = D-glyceraldehyde 3-phosphate + L-tryptophan + H2O [RHEA:10532]
  Cofactors: pyridoxal 5'-phosphate
  Function: The beta subunit is responsible for the synthesis of L-tryptophan from indole and L-serine.

Pathway: L-tryptophan biosynthesis (amino-acid biosynthesis) in Escherichia coli (strain K12).
